Serine hydroxymethyltransferase, mitochondrial (gene SHMT2, UniProt P34897, HMDBP00792, locus 12q12-q14); also called Glycine hydroxymethyltransferase, SHMT, Serine methylase

Organism: Homo sapiens
Type: enzyme
EC: 2.1.2.1
Location: Mitochondrion
General function: Involved in catalytic activity
Specific function: Contributes to the de novo mitochondrial thymidylate biosynthesis pathway. Required to prevent uracil accumulation in mtDNA. Interconversion of serine and glycine. Associates with mitochondrial DNA.
Domains: SHMT (PF00464)

Reactions:
reaction R00945 (experimental data)
reaction R09099 (experimental data)

Pathways:
3-Phosphoglycerate dehydrogenase deficiency (SMP00721); Cyanoamino acid metabolism (map00460); Dihydropyrimidine Dehydrogenase Deficiency (DHPD) (SMP00179); Dimethylglycine Dehydrogenase Deficiency (SMP00484); Dimethylglycine Dehydrogenase Deficiency (SMP00242); Glycine, serine and threonine metabolism (map00260); Glycine, serine and threonine metabolism (map00260); Glyoxylate and dicarboxylate metabolism (map00630); Hyperglycinemia, non-ketotic (SMP00485); Non Ketotic Hyperglycinemia (SMP00223); One carbon pool by folate (map00670); Sarcosine Oncometabolite Pathway (SMP02313); Sarcosinemia (SMP00244); tetrahydrofolate interconversion

Associated metabolites:
Pyridoxal 5'-phosphate; Glycine (PMID 16876889, 17142057, 17355947, 16980404, 17664250); L-Serine; 5,10-Methylene-THF; Tetrahydrofolic acid; Water; 5,6,7,8-Tetrahydromethanopterin; 5,10-Methylenetetrahydromethanopterin

Gene Ontology:
Biological process: L-serine biosynthetic process; protein homotetramerization; positive regulation of cell proliferation; one-carbon metabolic process; tetrahydrofolate interconversion; glycine biosynthetic process from serine
Cellular component: mitochondrial nucleoid; microtubule cytoskeleton; mitochondrial intermembrane space; mitochondrial inner membrane
Function: catalytic activity; transferase activity, transferring one-carbon groups; methyltransferase activity; pyridoxal phosphate binding; transferase activity; binding; cofactor binding; glycine hydroxymethyltransferase activity
Molecular function: amino acid binding; glycine hydroxymethyltransferase activity; L-allo-threonine aldolase activity; methyltransferase activity; pyridoxal phosphate binding; chromatin binding
Process: l-serine metabolic process; glycine metabolic process; serine family amino acid metabolic process; metabolic process; cellular amino acid metabolic process; cellular amino acid and derivative metabolic process; cellular metabolic process

References:
PMID 15489334, PMID 19608861, PMID 8999870, PMID 8505317, PMID 10828359